MR 2266
Mus musculus, Comparative Toxicogenomics Database, MeSH C027247

Interactions in context:
- MR 2266 inhibits the reaction [PDYN protein modified form results in decreased susceptibility to Scopolamine] (PMID 7768285)
